IMA2 (SGD:S000005517)
GO-CAM causal activity model. Organism: Saccharomyces cerevisiae S288C.

Annotated activities:
- IMA2 acts in disaccharide catabolic process [genetic interaction: PMID 20471265]
- IMA2 has oligo-1,6-glucosidase activity [direct assay: PMID 20471265]
- IMA2 has sucrose alpha-glucosidase activity [direct assay: PMID 24649402]
Other statements:
- IMA2 has no recorded location [no data found: GO_REF:0000015]